# P2RY14
Type: protein
Organism: Homo sapiens
Identifier: Q15391
Protein name: P2Y purinoceptor 14

Targets:
- P2RY14 up-regulates the activity of GNA14 by binding. PMID 31160049
- P2RY14 up-regulates the activity of GNAI1 by binding. PMID 31160049
- P2RY14 up-regulates the activity of GNAI3 by binding. PMID 31160049
- P2RY14 up-regulates the activity of GNAO1 by binding. PMID 31160049
- P2RY14 up-regulates the activity of GNAZ by binding. PMID 31160049